Curated chemical-gene interactions, Comparative Toxicogenomics Database
Organism: Rattus norvegicus

The compound results in decreased activity of protein:
- Vkorc1 (PMID 32047980)

Interactions in context:
- F10 protein results in decreased susceptibility to the compound (PMID 26860702)
- F2 protein affects the susceptibility to the compound (PMID 26860702)
- F7 protein results in decreased susceptibility to the compound (PMID 26860702)

Compound: difethialone (MeSH C060340)
